Roles of Mitochondrial Damage-Associated Molecular Patterns in Diseases
The Roles of Mitochondrial Damage-Associated Molecular Patterns in Diseases. Kiichi Nakahira, et al. Antioxid Redox Signal. 2015 Dec 10;23(17):1329-1350. PMC4685486, F3

Released mtDNA activates TLR9 and inflammasome. (A) MtDNA can be released to the cytosol or extracellular space when cells receive various stresses, including mechanical stress or infection. Released mtDNA activates the TLR9-mediated signaling pathway in immune cells such as neutrophils and initiates the proinflammatory cascade to produce proinflammatory cytokines. Extracellular mtDNA also causes adherence of neutrophils and endothelial cells by activating their adherence molecules (e.g., ICAM1 or e-selectin in endothelial cells; CD18 or L-selectin in neutrophils). These events result in systemic endothelia permeability. (B) In the normal condition, aged or damaged mitochondria in cells are eliminated by the autophagy machinery, called mitophagy, to avoid excess generation of oxidative stress. However, when autophagy (mitophagy) is inhibited or the number of damaged mitochondria is beyond the capacity of the autophagy machinery, mtDNA is released into the cytosol. The cytosolic mtDNA activates NLRP3 inflammasome-mediated caspase-1 activation, leading to the secretion of IL-1β and IL-18. Cytosolic mtDNA can also activate AIM2-dependent inflammasome. AIM2, absent in melanoma 2; ICAM1, intercellular adhesion molecule 1; IL-1β, interleukin-1 beta; mtDNA, mitochondrial DNA. To see this illustration in color, the reader is referred to the web version of this article at www.liebertpub.com/ars

Possible Homo sapiens genes, matched automatically to the figure's text: NLRP3, AIM2, TLR9, IL1B
